Disease: obesity, hyperphagic
Species: Rattus norvegicus
Database: PhosphoSitePlus disease-associated sites

Proteins with increased modification (2):
- Irs1 (insulin receptor substrate 1): S307-p increased; PMID 16267124
- Ppp1r12a (protein phosphatase 1, regulatory subunit 12A): T697-p increased; PMID 16267124

Proteins with decreased modification (1):
- Akt1 (AKT serine/threonine kinase 1): T308-p decreased; PMID 16267124
